Organism: Homo sapiens
Category: Drug Action

## Compounds and other labels in the diagram
Betulinic acid

Pathway: Betulinic Acid Drug Metabolism Action Pathway (PW146533)